Causal activity model. Organism: Saccharomyces cerevisiae S288C.

Other statements:
- SWS2 (located in peroxisome) [direct assay: PMID 36164978]

Gene products: SWS2

Model: enabled by SWS2 Scer